SLC4A7
Organism: Homo sapiens
Protein name: Sodium bicarbonate cotransporter 3

Ligands in cell-cell communication lists:
Hydrogen carbonate: listed by MetaLinksDB; metabolite activation; score 992